EC 1.5.1.3: dihydrofolate reductase (BRENDA) (part 11 of 34)
Reaction: 5,6,7,8-tetrahydrofolate + NADP+ = 7,8-dihydrofolate + NADPH + H+

Inhibitors (-) (continued):
- methotrexate; further papers [Gauldie 1973, Nakamura 1972, Peterson 1975, Gupta 1977b, Smith 1979b, Johnson 1982, Kaufman 1976, Ma 2000, Fan 1997, Delves 1993, Gamarro 1995, Cinquina 2000, Nare 1997, Giladi 2003, Fossati 2008, Bennett 2007, Gangjee 2008a, Gangjee 2008b, Volpato 2007, Mishra 2007, Aboge 2008, Gangjee 2008c, Cody 2009b, Izbicka 2009, Adane 2008]
- methotrexate; further papers [Banjanac 2009, Beierlein 2008, Gangjee 2009b, Bennett 2009, Kumar 2010, Cody 2013, Kumar 2014, Gibson 2016, Dams 2000, Uddin 2020, Tobias 2018]
- methotrexate (50% inhibition at 0.000000436 mM, recombinant rat-derived enzyme, 50% inhibition at 0.0000029 mM, recombinant human-derived enzyme); Pneumocystis jirovecii [Cody 2005b]
- methotrexate (50% inhibition at 0.000003 mM); Escherichia coli [Summerfield 2006]
- methotrexate (50% inhibition at 0.000022 mM); Homo sapiens [Gangjee 2006]
- methotrexate (60 nM, complete inhibition); Danio rerio, Homo sapiens [Kao 2008]
- methotrexate (IC50: 1.2 nM); Homo sapiens [White 2004]
- methotrexate (IC50: 14.5 nM); Moritella profunda [Xu 2003]
- methotrexate (IC50: 8.3 nM); Mycobacterium tuberculosis [White 2004]
- methotrexate (MTX); Trypanosoma brucei brucei [Tassone 2021]
- methotrexate (NSC740); Escherichia coli [Srinivasan 2015b]
- methotrexate (a folate analogue that is recognized as folate competitor, used as chemotherapeutic agent in cancer and autoimmune diseases); Schistosoma mansoni [Serrao 2017]
- methotrexate (also ornithine, lysine and dansyl analogs of methotrexate); Gallus gallus [Freisheim 1984]
- methotrexate (binding structure, overview); Bacillus anthracis [Bourne 2009]
- methotrexate (biphasic inhibition at pH 7.0, competitive against 7,8-dihydrofolate; dihydrofolate antagonist drug); Mus musculus [Fan 1980]
- methotrexate (cell line HeLa BU-25); Homo sapiens [Morandi 1981]
- methotrexate (competitive); Lactobacillus leichmannii [Rao 2000]
- methotrexate (competitive inhibition); Leishmania braziliensis, Leishmania panamensis, Trypanosoma cruzi [Osorio 2013]
- methotrexate (complete inhibition at 0.0001 mM, slow tight binding inhibitor); Heliothis virescens [Walker 2000]
- methotrexate (dihydrofolate antagonist drug); Bacteria, Escherichia coli, Homo sapiens, Mammalia, Mus musculus [Freisheim 1984, Roth 1983, Frieden 1990, Jarabak 1971]
- methotrexate (enzyme-bound crystal structure analysis for inhibitor screening and docking studies, PDB ID 1RA3); Escherichia coli [Banjanac 2009]
- methotrexate (i.e. N10-methylpteroylglutamic acid); Enterococcus faecalis [Blakley 1961]
- methotrexate (in low-folate medium, up to 300-fold increase of inhibitory activity); Trypanosoma brucei [Sienkiewicz 2008]
- methotrexate (recombinant enzyme); Pneumocystis carinii, Homo sapiens, Thermotoga maritima [Delves 1993, Cinquina 2000, Wilquet 1998]
- methotrexate (slow-binding inhibition due to the generation of a long-lived, slowly dissociating enzyme-NADPH-inhibitor complex. One-step inhibition mechanism); Stenotrophomonas maltophilia [Navarro-Martinez 2007]
- methotrexate (strong inhibition); Brugia malayi [Perez-Abraham 2016]
- methotrexate (structure); Escherichia coli, Lacticaseibacillus casei [Bolin 1982]
- methotrexate (wild-type); Mus musculus [Haber 1981]
- methotrexate (wild-type and mutant); Plasmodium vivax [Tahar 2001]
- methotrexate (wild-type enzyme, slow binding); Leishmania major [Arrebola 1994]
- methotrexate (wild-type, 50% inhibition at 0.00031 mM); Halalkalibacterium halodurans [Redecke 2007]
- methotrexate (wild-type, 50% inhibition at 1.06 nM, mutant Q134K, 50% inhibition at 16.7 nM, mutant L30Q, 50% inhibition at 785 nM); Drosophila melanogaster [Affleck 2006]
- methyl 4-(2,6-diamino-5-phenylpyrimidin-4-yl)butanoate; Homo sapiens, Plasmodium falciparum [Kamchonwongpaisan 2005]
- methyl 4-([(2,4-diaminopteridin-6-yl)methyl](methyl)amino)benzoate; Escherichia coli, Homo sapiens [Banjanac 2009]
- methyl 4-[(5-[(2,4-diamino-6-quinazolinyl)methyl]amino-2-methoxyphenoxy) methyl]benzene carboxylate; Homo sapiens, Trypanosoma cruzi [Schormann 2010]
- methyl 4-[2,6-diamino-5-(3-chlorophenyl)pyrimidin-4-yl]butanoate; Homo sapiens, Plasmodium falciparum [Kamchonwongpaisan 2005]
- methyl 5-(5-[(2,4-diamino-6-quinazolinyl)methyl]amino-2-methoxyphenoxy) pentanoate; Homo sapiens, Trypanosoma cruzi [Schormann 2010]
- methyl 5-[(1E)-N-carbamoylethanehydrazonoyl]-2,3'-bithiophene-5'-carboxylate; Plasmodium falciparum [Adane 2008]
- methylbenzoprim (NSC382035); Escherichia coli [Srinivasan 2015b]
- methylene blue; Mus musculus [Fan 1980]
- methylmercuric hydroxide; Homo sapiens [Delcamp 1983]
- Mg2+; Escherichia coli [Baccanari 1975]
- N-(4-[(2-amino-6-ethyl-4-oxo-3,4-dihydrothieno[2,3-d ]pyrimidin-5-yl)thio]benzoyl)-L-glutamic acid; Escherichia coli, Homo sapiens, Toxoplasma gondii [Gangjee 2009b]
- N-(4-[(2-amino-6-methyl-4-oxo-3,4-dihydro-5H-pyrrolo[3,2-d]pyrimidin-5-yl)methyl]benzoyl)-L-glutamic acid (dual inhibitor of both dihydrofolate reductase and thymidylate synthase. Inhibitory to Toxoplasma gondii dihydrofolate reductase, little inhibition of Escherichia coli enzyme); Homo sapiens [Gangjee 2008b]
- N-(4-[(2-amino-6-methyl-4-oxo-3,4-dihydro-5H-pyrrolo[3,2-d]pyrimidin-5-yl)methyl]benzoyl)-L-glutamic acid (inhibitory to human dihydrofolate reductase, little inhibition of Escherichia coli enzyme); Toxoplasma gondii [Gangjee 2008b]
- N-(4-[(2-amino-6-methyl-4-oxo-3,4-dihydrothieno[2,3-d ]pyrimidin-5-yl)thio]benzoyl)-L-glutamic acid; Escherichia coli, Homo sapiens, Toxoplasma gondii [Gangjee 2009b]
- N-(4-[(2-amino-6-methyl-4-oxo-3,4-dihydrothieno[2,3-d]pyrimidin-5-yl)sulfanyl]benzoyl)-L-glutamic acid (binding mode, overview); Escherichia coli, Homo sapiens, Toxoplasma gondii [Gangjee 2008c]
- N-(4-[[(2,4-diaminopteridin-6-yl)methyl](methyl)amino]benzoyl)-gamma-glutamyl-gamma-glutamyl-gamma-glutamyl-gamma-glutamylglutamic acid; Homo sapiens [McGuire 2009]
- N-(4-[[(2,4-diaminopteridin-6-yl)methyl](methyl)amino]benzoyl)-gamma-glutamyl-gamma-glutamylglutamic acid; Homo sapiens [McGuire 2009]
- N-(4-[[(2,4-diaminopteridin-6-yl)methyl](methyl)amino]benzoyl)glutamic acid; Homo sapiens [McGuire 2009, Garro Martinez 2017]
- N-(4-[[(4-amino-2-[[(2,4,6-trifluorophenyl)carbamoyl]amino]pteridin-6-yl)methyl](methyl)amino]benzoyl)-L-glutamic acid (halogenated derivative of methotrexate, binding affinity value -34.73 kJ/mol); Homo sapiens [Uddin 2020]
- N-(4-chloro-2-cyanophenyl)imidodicarbonimidic diamide (IC50: 320 nM, 0.03 mM 7,8-dihydrofolate); Escherichia coli [Zolli-Juran 2003]
- N-(4-nitrophenyl)-4,6-di(piperidin-1-yl)-1,3,5-triazin-2-amine (minimal inhibitory concentration: 0.130 mM); Plasmodium falciparum [Ojha 2011]
- N-(4-nitrophenyl)-4,6-di(pyrrolidin-1-yl)-1,3,5-triazin-2-amine (minimal inhibitory concentration: 0.140 mM); Plasmodium falciparum [Ojha 2011]
- N-(5,7-diaminopyrimido[4,5-d]pyrimidin-2-yl)-N-(1-[tricyclo[4.4.0.02,5]deca-1(10),2(5),6,8-tetraen-7-yl]ethyl)-beta-alanine; Homo sapiens [Banjanac 2009]
- N-(5,7-diaminopyrimido[4,5-d]pyrimidin-2-yl)-N-[1-(2-ethoxynaphthalen-1-yl)ethyl]-b-alanine; Escherichia coli, Homo sapiens [Banjanac 2009]
- N-([5-[2-(2,4-diaminoquinazolin-6-yl)ethyl]-2,3-dihydrothiophen-2-yl]carbonyl)-4-methylideneglutamic acid; Homo sapiens [McGuire 2009]
- N-[(4-[[(2,4-diaminopteridin-6-yl)methyl](methyl)amino]phenyl)carbonyl]glutamic acid (50% inhibition of growth in culture at 0.000024 mM); Bacillus cereus [Joska 2006]
- N-[2-(methylsulfanyl)-4-oxo-3-phenyl-3,4-dihydroquinazolin-6-yl]biphenyl-4-sulfonamide (50% inhibition at 0.005 mM); Bos taurus [Al-Rashood 2006]
- N-[2-(methylthio)-4-oxo-3-phenyl-3,4-dihydroquinazolin-6-yl]benzenesulfonamide (50% inhibition at 0.002 mM); Bos taurus [Al-Rashood 2006]
- N-[3-[[2-[(2,4-diaminopyrimidin-5-yl)amino]ethyl](methyl)amino]prop-2-ynoyl]glutamic acid; Homo sapiens [Garro Martinez 2017]
- N-[3-benzyl-2-(methylsulfanyl)-4-oxo-3,4-dihydroquinazolin-6-yl]-4-methylbenzenesulfonamide (50% inhibition at 0.007 mM); Bos taurus [Al-Rashood 2006]
- N-[3-benzyl-2-(methylthio)-4-oxo-3,4-dihydroquinazolin-6-yl]-4-bromobenzenesulfonamide (50% inhibition at 0.005 mM); Bos taurus [Al-Rashood 2006]
- N-[4-[(2,4-diamino-5-ethyl-7H-pyrrolo[2,3-d]pyrimidin-6-yl)sulfanyl]benzoyl]glutamic acid; Homo sapiens [Garro Martinez 2017]
- N-[4-[(2,4-diamino-5-methyl-7H-pyrrolo[2,3-d]pyrimidin-6-yl)sulfanyl]benzoyl]glutamic acid; Homo sapiens [Garro Martinez 2017]
- N-[4-[(2,4-diamino-5-methyl-furo[2,3-d]pyrimidin-6-yl)-thio]-benzoyl]-L-glutamic acid; Mycobacterium avium, Pneumocystis carinii, Rattus norvegicus, Toxoplasma gondii [Gangjee 2010]
- N-[4-[2-(2,4-diamino-7H-pyrrolo[2,3-d]pyrimidin-5-yl)ethyl]benzoyl]-4-methylideneglutamic acid; Homo sapiens [McGuire 2009]
- N-[4-[2-(2,4-diaminopyrido[3,2-d]pyrimidin-6-yl)ethyl]benzoyl]-4-methylideneglutamic acid; Homo sapiens [McGuire 2009]
- N-[4-[2-(2,4-diaminoquinazolin-6-yl)ethyl]-2-fluorobenzoyl]-4-methylideneglutamic acid; Homo sapiens [McGuire 2009]
- N-[4-[2-(2,4-diaminoquinazolin-6-yl)ethyl]benzoyl]-4-methylideneglutamic acid; Homo sapiens [McGuire 2009]
- N-[4-[2-(2-amino-4-methylquinazolin-6-yl)ethyl]benzoyl]-4-methylideneglutamic acid; Homo sapiens [McGuire 2009]
- N-[4-[[(2,4-diaminopteridin-6-yl)methyl](methyl)amino]-2-(trifluoroacetyl)benzoyl]-L-glutamic acid (halogenated derivative of methotrexate, shows better binding affinity and a good number of hydrogen and other non-bonding interactions. Binding affinity value -35.14 kJ/mol); Homo sapiens [Uddin 2020]
- N-[4-[[(2,4-diaminopteridin-6-yl)methyl](methyl)amino]-2-(trifluoromethyl)benzoyl]-L-glutamic acid (halogenated derivative of methotrexate, shows better binding affinity and a good number of hydrogen and other non-bonding interactions. Binding affinity value -35.98 kJ/mol); Homo sapiens [Uddin 2020]
- N-[4-[[(2,4-diaminopteridin-6-yl)methyl](methyl)amino]-3-(trifluoromethyl)benzoyl]-L-glutamic acid (halogenated derivative of methotrexate, shows better binding affinity and a good number of hydrogen and other non-bonding interactions. Binding affinity value -35.56 kJ/mol); Homo sapiens [Uddin 2020]
- N-[4-[[(2,4-diaminopteridin-6-yl)methyl](methyl)amino]-5-fluoro-2-(trifluoromethyl)benzoyl]-L-glutamic acid (halogenated derivative of methotrexate, shows better binding affinity and a good number of hydrogen and other non-bonding interactions. Binding affinity value -35.14 kJ/mol); Homo sapiens [Uddin 2020]
- N-[4-[[(2E)-2-[(2,4-diaminopyrimidin-5-yl)imino]ethyl](methyl)amino]benzoyl]glutamic acid; Homo sapiens [Garro Martinez 2017]
- N-[4-[[(4-amino-2-[[(2,4-difluorophenyl)carbamoyl]amino]pteridin-6-yl)methyl](methyl)amino]-2-(trifluoromethyl)benzoyl]-L-glutamic acid (halogenated derivative of methotrexate, shows better binding affinity and a good number of hydrogen and other non-bonding interactions. Binding affinity value -36.40 kJ/mol); Homo sapiens [Uddin 2020]
- N-[4-[[(4-amino-2-[[(4-fluorophenyl)carbamoyl]amino]pteridin-6-yl)methyl](methyl)amino]-2-(trifluoromethyl)benzoyl]-L-glutamic acid (halogenated derivative of methotrexate, binding affinity value -34.73 kJ/mol); Homo sapiens [Uddin 2020]
- N-[4-[[2-[(2,4-diaminopyrimidin-5-yl)amino]ethyl](methyl)amino]benzoyl]glutamic acid; Homo sapiens [Garro Martinez 2017]
- N-[4-[[[4-amino-2-([[4-(trifluoromethyl)phenyl]carbamoyl]amino)pteridin-6-yl]methyl](methyl)amino]-2-(trifluoromethyl)benzoyl]-L-glutamic acid (halogenated derivative of methotrexate, shows better binding affinity and a good number of hydrogen and other non-bonding interactions. Binding affinity value -35.14 kJ/mol); Homo sapiens [Uddin 2020]
- N-[6-amino-5-(4-methoxyphenyl)-4,4-dimethyl-4,5-dihydrotriazin-2-yl]acetamide (competitive inhibition); Trypanosoma brucei brucei [Tassone 2021]
- N-bromosuccinimide; Lacticaseibacillus casei [Freisheim 1984]
- N-ethylmaleimide; Crithidia fasciculata, Glycine max, Daucus carota [Oe 1983, Iwai 1981, Reddy 1976, Toth 1987]
- N10-formylaminopterin; Glycine max, Saccharomyces cerevisiae, Daucus carota, Rattus norvegicus [Reddy 1976, Nagelschmidt 1972, Toth 1987, Johnson 1982]
- N10-formylaminopterin (competitive against 7,8-dihydrofolate and noncompetitive against NADPH); Tequatrovirus T4 [Erickson 1973]
- N10-propargyl-5,8-dideazafolate (PDDF, a TS folate inhibitor, binds at the TS active site); Toxoplasma gondii [Sharma 2013]
- N2,N2,N4,N4-tetraethyl-N6-(4-nitrophenyl)-1,3,5-triazine-2,4,6-triamine (minimal inhibitory concentration: 0.027 mM); Plasmodium falciparum [Ojha 2011]
- N2,N4-bis(3-fluorophenyl)-N6-(4-nitrophenyl)-1,3,5-triazine-2,4,6-triamine (minimal inhibitory concentration: 0.022968 mM); Plasmodium falciparum [Ojha 2011]
- N2,N4-bis[2-(morpholin-4-yl)ethyl]-N6-(4-nitrophenyl)-1,3,5-triazine-2,4,6-triamine (minimal inhibitory concentration: 0.0042 mM); Plasmodium falciparum [Ojha 2011]
- N2,N4-bis[3-(1H-imidazol-1-yl)propyl]-N6-(4-nitrophenyl)-1,3,5-triazine-2,4,6-triamine (minimal inhibitory concentration: 0.0021 mM); Plasmodium falciparum [Ojha 2011]
- N2,N4-bis[3-(morpholin-4-yl)propyl]-N6-(4-nitrophenyl)-1,3,5-triazine-2,4,6-triamine (minimal inhibitory concentration: 0.0039 mM); Plasmodium falciparum [Ojha 2011]
- N2,N4-di-tert-butyl-N6-(4-nitrophenyl)-1,3,5-triazine-2,4,6-triamine (minimal inhibitory concentration: 0.139 mM); Plasmodium falciparum [Ojha 2011]
- N2,N4-dibenzyl-N6-(4-nitrophenyl)-1,3,5-triazine-2,4,6-triamine (minimal inhibitory concentration: 0.023393 mM); Plasmodium falciparum [Ojha 2011]
- N2,N4-dibutyl-N6-(4-nitrophenyl)-1,3,5-triazine-2,4,6-triamine (minimal inhibitory concentration: 0.0055 mM); Plasmodium falciparum [Ojha 2011]
- N2,N4-dicycloheptyl-N6-(4-nitrophenyl)-1,3,5-triazine-2,4,6-triamine (minimal inhibitory concentration: 0.0041 mM); Plasmodium falciparum [Ojha 2011]
- N2,N4-dicyclohexyl-N6-(4-nitrophenyl)-1,3,5-triazine-2,4,6-triamine (minimal inhibitory concentration: 0.0024 mM); Plasmodium falciparum [Ojha 2011]
- N2-(4-nitrophenyl)-N4,N6-dioctyl-1,3,5-triazine-2,4,6-triamine (minimal inhibitory concentration: 0.021 mM); Plasmodium falciparum [Ojha 2011]
- N6-(2,5-dimethoxybenzyl)-N6-methylpyrido[2,3-d]pyrimidine-2,4,6-triamine; Pneumocystis carinii, Toxoplasma gondii [Gangjee 2008d]
- N6-(2,5-dimethoxybenzyl)-N6-methylquinazoline-2,4,6-triamine; Pneumocystis carinii, Toxoplasma gondii [Gangjee 2008d]
- N6-(2,5-dimethoxybenzyl)pyrido[2,3-d]pyrimidine-2,4,6-triamine; Pneumocystis carinii, Toxoplasma gondii [Gangjee 2008d]
- N6-(2,5-dimethoxybenzyl)quinazoline-2,4,6-triamine; Pneumocystis carinii, Toxoplasma gondii [Gangjee 2008d]
- N6-methyl-N6-(3,4,5-trifluorophenyl)pyrido[2,3-d]pyrimidine-2,4,6-triamine (binding complex structure analysis); Pneumocystis carinii, Pneumocystis jirovecii [Cody 2015]
- N6-methyl-N6-(3,4,5-trifluorophenyl)pyrido[2,3-d]pyrimidine-2,4,6-triamine (binding complex structure analysis, the trifluorophenyl ring occupies a position near the enzyme cofactor-binding site, with close intermolecular contacts with Asp21, Ser59 and Ile60); Homo sapiens [Cody 2015]
- N6-methyl-N6-(4-isopropylphenyl)pyrido[2,3-d]pyrimidine-2,4,6-triamine (binding complex structure analysis); Homo sapiens, Pneumocystis carinii, Pneumocystis jirovecii [Cody 2015]
- N6-methyl-N6-1-naphthylpyrido[2,3-d]pyrimidine-2,4,6-triamine (binding complex structure analysis); Homo sapiens, Pneumocystis carinii, Pneumocystis jirovecii [Cody 2015]
- N6-methyl-N6-phenylpyrido[2,3-d]pyrimidine-2,4,6-triamine; Homo sapiens, Pneumocystis carinii, Pneumocystis jirovecii [Cody 2015]
- N7-(1-(naphthalen-1-yl)ethyl)-N7-propylpyrimido[4,5-d]pyrimidine-2,4,7-triamine; Escherichia coli, Homo sapiens [Banjanac 2009]
- N7-(2-aminoethyl)-N7-(1-(naphthalen-1-yl)ethyl)pyrimido[4,5-d]pyrimidine-2,4,7-triamine; Escherichia coli, Homo sapiens [Banjanac 2009]
- N7-(2-aminoethyl)-N7-[1-(naphthalen-1-yl)ethyl]pyrimido[4,5-d]pyrimidine-2,4,7-triamine; Escherichia coli [Banjanac 2009]
- N7-(2-ethoxyethyl)-N7-(1-(naphthalen-1-yl)ethyl)pyrimido[4,5-d]pyrimidine-2,4,7-triamine; Escherichia coli, Homo sapiens [Banjanac 2009]
- N7-(2-ethoxyethyl)-N7-[1-(naphthalen-1-yl)ethyl]pyrimido[4,5-d]pyrimidine-2,4,7-triamine; Escherichia coli [Banjanac 2009]
- N7-(2-propoxyethyl)-N7-(1-(naphthalen-1-yl)ethyl)pyrimido[4,5-d]pyrimidine-2,4,7-triamine; Escherichia coli, Homo sapiens [Banjanac 2009]
- N7-(2-propoxyethyl)-N7-[1-(naphthalen-1-yl)ethyl]pyrimido[4,5-d]pyrimidine-2,4,7-triamine; Escherichia coli [Banjanac 2009]

References:
[Freisheim 1984] Freisheim, J.H.; Matthews, D.A. The comparative biochemistry of dihydrofolate reductase (1984), Folate Antagonists Ther. Agents (Sirotnak, F. M. , ed. ), 1, 69-131.
[Roth 1983] Roth, B.; Bliss, E.; Beddell, C.R. Inhibitors of dihydrofolate reductase (1983), Top. Mol. Struct. Biol., 3, 363-393.
[Frieden 1990] Frieden, C. Refolding of Escherichia coli dihydrofolate reductase: sequential formation of substrate binding sites (1990), Proc. Natl. Acad. Sci. USA, 87, 4413-4416.
[Bolin 1982] Bolin, J.T.; Filman, D.J.; Matthews, D.A.; Hamlin, R.C.; Kraut, J. Crystal structures of Escherichia coli and Lactobacillus casei dihydrofolate reductase refined at 1.7 A resolution. I. General features and binding of methotrexate (1982), J. Biol. Chem., 257, 13650-13662.
[Oe 1983] Oe, H.; Kohashi, M.; Iwai, K. The occurence and properties of pteridine reductase: dihydrofolate reductase in Crithidia fasciculata (1983), Agric. Biol. Chem., 47, 251-258.
[Iwai 1981] Iwai, K.; Kohashi, M.; Oe, H. Purification and properties of dihydrofolate reductase from Crithidia fasciculata (1981), Agric. Biol. Chem., 45, 113-120.
[Blakley 1961] Blakley, R.L.; McDougall, B.M. Dihydrofolic reductase from Streptococcus faecalis R (1961), J. Biol. Chem., 236, 1163-1167.
[Baccanari 1975] Baccanari, D.; Phillips, A.; Smith, S.; Sinski, D.; Burchall, J. Purification and properties of Escherichia coli dihydrofolate reductase (1975), Biochemistry, 14, 5267-5273.
[Erickson 1973] Erickson, J.S.; Mathews, C.K. Dihydrofolate reductases of Escherichia coli and bacteriophage Tr. A spectrofluorometric study (1973), Biochemistry, 12, 372-380.
[Reddy 1976] Reddy, V.A.; Rao, N.A. Dihydrofolate reductase from soybean seedlings. Characterization of the enzyme purified by affinity chromatography (1976), Arch. Biochem. Biophys., 174, 675-683.
[Nagelschmidt 1972] Nagelschmidt, M.; Jaenicke, L. Dihydrofolate reductase from bakers yeast. Purification and properties (1972), Hoppe-Seyler's Z. Physiol. Chem., 353, 773-781.
[Toth 1987] Toth, I.; Lazar, G.; Goodman, H.M. Purification and immunochemical charaterization of a dihydrofolate reductase-thymidylate synthase enzyme complex from wild-carrot cells (1987), EMBO J., 6, 1853-1858.
[Jarabak 1971] Jarabak, J.; Bachur, N.R. A soluble dihydrofolate reductase from human placenta: purification and properties (1971), Arch. Biochem. Biophys., 142, 417-425.
[Fan 1980] Fan, C.C.; Vitols, K.S.; Huennekens, F.M. Inhibition of dihydrofolate reductase by methotrexate: a new look at an old problem (1980), Adv. Enzyme Regul., 18, 41-52.
[Gauldie 1973] Gauldie, J.; Marshall, L.; Hillcoat, B.L. Purification and properties of dihydrofolate reductase from cultured mammalian cells (1973), Biochem. J., 133, 349-356.
[Nakamura 1972] Nakamura, H.; Littlefield, J.W. Purification, properties, and synthesis of dihydrofolate reductase from wild type and methotrexate-resistant hamster cells (1972), J. Biol. Chem., 247, 179-187.
[Peterson 1975] Peterson, D.L.; Gleisner, J.M.; Blakley, R.L. Bovine liver dihydrofolate reductase: purification and properties of the enzyme (1975), Biochemistry, 14, 5261-5267.
[Gupta 1977b] Gupta, S.V.; Greenfield, N.J.; Poe, M.; Makulu, D.R.; Williams, M.N.; Moroson, B.A.; Bertino, J.R. Dihydrofolate reductase from a resistant subline of the L1210 lymphoma. Purification by affinity chromatography and ultraviolet difference spectrophotometric and circular dichroic studies (1977), Biochemistry, 16, 3073-3079.
[Smith 1979b] Smith, S.L.; Patrick, P.; Stone, D.; Phillips, A.W.; Burchall, J.J. Porcine liver dihydrofolate reductase. Purification, properties, and amino acid sequence (1979), J. Biol. Chem., 254, 11475-11484.
[Haber 1981] Haber, D.A.; Beverley, S.M.; Kiely, M.L.; Schimke, R.T. Properties of an altered dihydrofolate reductase encoded by amplified genes in cultured mouse fibroblasts (1981), J. Biol. Chem., 256, 9501-9510.
[Morandi 1981] Morandi, C.; Attardi, G. Isolation and characterization of dihydrofolic acid reductase from methotrexate-sensitive and -resistant human cell lines (1981), J. Biol. Chem., 256, 10169-10175.
[Johnson 1982] Johnson, S.J.; Gupta, S.V.; Stevenson, K.J.; Freisheim, J.H. Purification and characterization of dihydrofolate reductase from Walker 256 carcinosarcoma (1982), Can. J. Biochem., 60, 1132-1142.
[Delcamp 1983] Delcamp, T.J.; Susten, S.S.; Blankenship, D.T.; Freisheim, J.H. Purification and characterization of dihydrofolate reductase from methotrexate-resistant human lymphoblastoid cells (1983), Biochemistry, 22, 633-639.
[Kaufman 1976] Kaufman, B.T.; Kemerer, V.F. Purification and characterization of beef liver dihydrofolate reductase (1976), Arch. Biochem. Biophys., 172, 289-300.
[Ma 2000] Ma, L.; Kovacs, J.A. Expression and characterization of recombinant human-derived Pneumocystis carinii dihydrofolate reductase (2000), Antimicrob. Agents Chemother., 44, 3092-3096.
[Fan 1997] Fan, Y.X.; Wang, B.; Jing, G.Z. Soluble expression in Escherichia coli, one-step purification, and characterization of Chinese hamster dihydrofolate reductase (1997), Protein Expr. Purif., 9, 246-252.
[Delves 1993] Delves, C.J.; Ballantine, S.P.; Tansik, R.L.; Baccanari, D.P.; Stammers, D.K. Refolding of recombinant Pneumocystis carinii dihydrofolate reductase and characterization of the enzyme (1993), Protein Expr. Purif., 4, 16-23.
[Rao 2000] Rao, K.N. Purification and characterization of dihydrofolate reductase from Lactobacillus leichmannii (2000), Indian J. Biochem. Biophys., 37, 121-129.
[Gamarro 1995] Gamarro, F.; Yu, P.L.; Zhao, J.; Edman, U.; Greene, P.J.; Santi, D. Trypanosoma brucei dihydrofolate reductase-thymidylate synthase: gene isolation and expression and characterization of the enzyme (1995), Mol. Biochem. Parasitol., 72, 11-22.
[Cinquina 2000] Cinquina, C.C.; Grogan, E.; Sun, R.; Lin, S.F.; Beardsley, G.P.; Miller, G. Dihydrofolate reductase from Kaposi's sarcoma-associated herpesvirus (2000), Virology, 268, 201-217.
[Tahar 2001] Tahar, R.; de Pecoulas, P.E.; Basco, L.K.; Chiadmi, M.; Mazabraud, A. Kinetic properties of dihydrofolate reductase from wild-type and mutant Plasmodium vivax expressed in Escherichia coli (2001), Mol. Biochem. Parasitol., 113, 241-249.
[Walker 2000] Walker, V.K.; Tyshenko, M.G.; Kuiper, M.J.; Dargar, R.V.; Yuhas, D.A.; Cruickshank, P.A.; Chaguturu, R. Tobacco budworm dihydrofolate reductase is a promising target for insecticide discovery (2000), Eur. J. Biochem., 267, 394-402.
[Nare 1997] Nare, B.; Hardy, L.W.; Beverley, S.M. The roles of pteridine reductase 1 and dihydrofolate reductase-thymidylate synthase in pteridine metabolism in the protozoan parasite Leishmania major (1997), J. Biol. Chem., 272, 13883-13891.
[Arrebola 1994] Arrebola, R.; Olmo, A.; Reche, P.; Garvey, E.P.; Santi, D.V.; Ruiz-Perez, L.M.; Gonzalez-Pacanowska, D. Isolation and characterization of a mutant dihydrofolate reductase-thymidylate synthase from methotrexate-resistant Leishmania cells (1994), J. Biol. Chem., 269, 10590-10596.
[Wilquet 1998] Wilquet, V.; Gaspar, J.A.; van de Lande, M.; van de Casteele, M.; Legrain, C.; Meiering, E.M.; Glansdorff, N. Purification and characterization of recombinant Thermotoga maritima dihydrofolate reductase (1998), Eur. J. Biochem., 255, 628-637.
[Zolli-Juran 2003] Zolli-Juran, M.; Cechetto, J.D.; Hartlen, R.; Daigle, D.M.; Brown, E.D. High throughput screening identifies novel inhibitors of Escherichia coli dihydrofolate reductase that are competitive with dihydrofolate (2003), Bioorg. Med. Chem. Lett., 13, 2493-2496.
[White 2004] White, E.L.; Ross, L.J.; Cunningham, A.; Escuyer, V. Cloning, expression, and characterization of Mycobacterium tuberculosis dihydrofolate reductase (2004), FEMS Microbiol. Lett., 232, 101-105.
[Xu 2003] Xu, Y.; Feller, G.; Gerday, C.; Glansdorff, N. Moritella cold-active dihydrofolate reductase: are there natural limits to optimization of catalytic efficiency at low temperature? (2003), J. Bacteriol., 185, 5519-5526.
[Giladi 2003] Giladi, M.; Altman-Price, N.; Levin, I.; Levy, L.; Mevarech, M. FolM, a new chromosomally encoded dihydrofolate reductase in Escherichia coli (2003), J. Bacteriol., 185, 7015-7018.
[Kamchonwongpaisan 2005] Kamchonwongpaisan, S.; Vanichtanankul, J.; Tarnchompoo, B.; Yuvaniyama, J.; Taweechai, S.; Yuthavong, Y. Stoichiometric selection of tight-binding inhibitors by wild-type and mutant forms of malarial (Plasmodium falciparum) dihydrofolate reductase (2005), Anal. Chem., 77, 1222-1227.
[Joska 2006] Joska, T.M.; Anderson, A.C. Structure-activity relationships of Bacillus cereus and Bacillus anthracis dihydrofolate reductase: toward the identification of new potent drug leads (2006), Antimicrob. Agents Chemother., 50, 3435-3443.
[Al-Rashood 2006] Al-Rashood, S.T.; Aboldahab, I.A.; Nagi, M.N.; Abouzeid, L.A.; Abdel-Aziz, A.A.; Abdel-Hamide, S.G.; Youssef, K.M.; Al-Obaid, A.M.; El-Subbagh, H.I. Synthesis, dihydrofolate reductase inhibition, antitumor testing, and molecular modeling study of some new 4(3H)-quinazolinone analogs (2006), Bioorg. Med. Chem., 14, 8608-8621.
[Affleck 2006] Affleck, J.G.; Al-Batayneh, K.M.; Neumann, K.; Cole, S.P.; Walker, V.K. Drosophila dihydrofolate reductase mutations confer antifolate resistance to mammalian cells (2006), Eur. J. Pharmacol., 529, 71-78.
[Redecke 2007] Redecke, L.; Brehm, M.A.; Bredehorst, R. Cloning and characterization of dihydrofolate reductase from a facultative alkaliphilic and halotolerant bacillus strain (2007), Extremophiles, 11, 75-83.
[Gangjee 2006] Gangjee, A.; Jain, H.D.; Phan, J.; Lin, X.; Song, X.; McGuire, J.J.; Kisliuk, R.L. Dual inhibitors of thymidylate synthase and dihydrofolate reductase as antitumor agents: design, synthesis, and biological evaluation of classical and nonclassical pyrrolo[2,3-d]pyrimidine antifolates(1) (2006), J. Med. Chem., 49, 1055-1065.
[Summerfield 2006] Summerfield, R.L.; Daigle, D.M.; Mayer, S.; Mallik, D.; Hughes, D.W.; Jackson, S.G.; Sulek, M.; Organ, M.G.; Brown, E.D.; Junop, M.S. A 2.13 A structure of E. coli dihydrofolate reductase bound to a novel competitive inhibitor reveals a new binding surface involving the M20 loop region (2006), J. Med. Chem., 49, 6977-6986.
[Cody 2005b] Cody, V.; Chisum, K.; Pope, C.; Queener, S.F. Purification and characterization of human-derived Pneumocystis jirovecii dihydrofolate reductase expressed in Sf21 insect cells and in Escherichia coli (2005), Protein Expr. Purif., 40, 417-423.
[Kao 2008] Kao, T.T.; Wang, K.C.; Chang, W.N.; Lin, C.Y.; Chen, B.H.; Wu, H.L.; Shi, G.Y.; Tsai, J.N.; Fu, T.F. Characterization and comparative studies of zebrafish and human recombinant dihydrofolate reductases-inhibition by folic acid and polyphenols (2008), Drug Metab. Dispos., 36, 508-516.
[Fossati 2008] Fossati, E.; Volpato, J.P.; Poulin, L.; Guerrero, V.; Dugas, D.A.; Pelletier, J.N. 2-tier bacterial and in vitro selection of active and methotrexate-resistant variants of human dihydrofolate reductase (2008), J. Biomol. Screen., 13, 504-514.
[Navarro-Martinez 2007] Navarro-Martinez, M.D.; Cabezas-Herrera, J.; Garcia-Canovas, F.; Rodriguez-Lopez, J.N. Inhibition of Stenotrophomonas maltophilia dihydrofolate reductase by methotrexate: a single slow-binding process (2007), J. Enzyme Inhib. Med. Chem., 22, 377-382.
[Bennett 2007] Bennett, B.C.; Xu, H.; Simmerman, R.F.; Lee, R.E.; Dealwis, C.G. Crystal structure of the anthrax drug target, Bacillus anthracis dihydrofolate reductase (2007), J. Med. Chem., 50, 4374-4381.
[Gangjee 2008a] Gangjee, A.; Jain, H.D.; Queener, S.F.; Kisliuk, R.L. The effect of 5-alkyl modification on the biological activity of pyrrolo[2,3-d]pyrimidine containing classical and nonclassical antifolates as inhibitors of dihydrofolate reductase and as antitumor and/or antiopportunistic infection agents (2008), J. Med. Chem., 51, 4589-4600.
[Gangjee 2008b] Gangjee, A.; Li, W.; Yang, J.; Kisliuk, R.L. Design, synthesis, and biological evaluation of classical and nonclassical 2-amino-4-oxo-5-substituted-6-methylpyrrolo[3,2-d]pyrimidines as dual thymidylate synthase and dihydrofolate reductase inhibitors (2008), J. Med. Chem., 51, 68-76.
[Volpato 2007] Volpato, J.P.; Fossati, E.; Pelletier, J.N. Increasing methotrexate resistance by combination of active-site mutations in human dihydrofolate reductase (2007), J. Mol. Biol., 373, 599-611.
[Sienkiewicz 2008] Sienkiewicz, N.; Jaros?awski, S.; Wyllie, S.; Fairlamb, A.H. Chemical and genetic validation of dihydrofolate reductase-thymidylate synthase as a drug target in African trypanosomes (2008), Mol. Microbiol., 69, 520-533.
[Mishra 2007] Mishra, P.J.; Humeniuk, R.; Mishra, P.J.; Longo-Sorbello, G.S.; Banerjee, D.; Bertino, J.R. A miR-24 microRNA binding-site polymorphism in dihydrofolate reductase gene leads to methotrexate resistance (2007), Proc. Natl. Acad. Sci. USA, 104, 13513-13518.
[Aboge 2008] Aboge, G.O.; Jia, H.; Terkawi, M.A.; Goo, Y.K.; Nishikawa, Y.; Sunaga, F.; Namikawa, K.; Tsuji, N.; Igarashi, I.; Suzuki, H.; Fujisaki, K.; Xuan, X. Cloning, expression and characterization of Babesia gibsoni dihydrofolate reductase-thymidylate synthase: inhibitory effect of antifolates on its catalytic activity and the parasite proliferation (2008), Antimicrob. Agents Chemother., 52, 4072-4080.
[Gangjee 2008c] Gangjee, A.; Qiu, Y.; Li, W.; Kisliuk, R.L. Potent dual thymidylate synthase and dihydrofolate reductase inhibitors: classical and nonclassical 2-amino-4-oxo-5-arylthio-substituted-6-methylthieno[2,3-d]pyrimidine antifolates (2008), J. Med. Chem., 51, 5789-5797.
[Bourne 2009] Bourne, C.R.; Bunce, R.A.; Bourne, P.C.; Berlin, K.D.; Barrow, E.W.; Barrow, W.W. Crystal structure of Bacillus anthracis dihydrofolate reductase with the dihydrophthalazine-based trimethoprim derivative RAB1 provides a structural explanation of potency and selectivity (2009), Antimicrob. Agents Chemother., 53, 3065-3073.
[McGuire 2009] McGuire, J.J.; Haile, W.H. Metabolism-blocked antifolates as potential anti-rheumatoid arthritis agents: 4-amino-4-deoxy-5,8,10-trideazapteroyl-D,L-4-methyleneglutamic acid (CH-1504) and its analogs (2009), Biochem. Pharmacol., 77, 1161-1172.
[Cody 2009b] Cody, V.; Pace, J.; Makin, J.; Piraino, J.; Queener, S.F.; Rosowsky, A. Correlations of inhibitor kinetics for Pneumocystis jirovecii and human dihydrofolate reductase with structural data for human active site mutant enzyme complexes (dagger) (double dagger) (2009), Biochemistry, 48, 1702-1711.
[Izbicka 2009] Izbicka, E.; Diaz, A.; Streeper, R.; Wick, M.; Campos, D.; Steffen, R.; Saunders, M. Distinct mechanistic activity profile of pralatrexate in comparison to other antifolates in in vitro and in vivo models of human cancers (2009), Cancer Chemother. Pharmacol., 64, 993-999.
[Adane 2008] Adane, L.; Bharatam, P.V. Modelling and informatics in the analysis of P. falciparum DHFR enzyme inhibitors (2008), Curr. Med. Chem., 15, 1552-1569.
[Banjanac 2009] Banjanac, M.; Tatic, I.; Ivezic, Z.; Tomic, S.; Dumic, J. Pyrimido-pyrimidines: A novel class of dihydrofolate reductase inhibitors (2009), Food Technol. Biotechnol., 47, 236-245.
[Gangjee 2008d] Gangjee, A.; Adair, O.O.; Pagley, M.; Queener, S.F. N9-substituted 2,4-diaminoquinazolines: synthesis and biological evaluation of lipophilic inhibitors of Pneumocystis carinii and Toxoplasma gondii dihydrofolate reductase (2008), J. Med. Chem., 51, 6195-6200.
[Beierlein 2008] Beierlein, J.M.; Frey, K.M.; Bolstad, D.B.; Pelphrey, P.M.; Joska, T.M.; Smith, A.E.; Priestley, N.D.; Wright, D.L.; Anderson, A.C. Synthetic and crystallographic studies of a new inhibitor series targeting Bacillus anthracis dihydrofolate reductase (2008), J. Med. Chem., 51, 7532-7540.
[Gangjee 2009b] Gangjee, A.; Li, W.; Kisliuk, R.L.; Cody, V.; Pace, J.; Piraino, J.; Makin, J. Design, synthesis, and X-ray crystal structure of classical and nonclassical 2-amino-4-oxo-5-substituted-6-ethylthieno[2,3-d]pyrimidines as dual thymidylate synthase and dihydrofolate reductase inhibitors and as potential antitumor agents (2009), J. Med. Chem., 52, 4892-4902.
[Bennett 2009] Bennett, B.C.; Wan, Q.; Ahmad, M.F.; Langan, P.; Dealwis, C.G. X-ray structure of the ternary MTX-NADPH complex of the anthrax dihydrofolate reductase: a pharmacophore for dual-site inhibitor design (2009), J. Struct. Biol., 166, 162-171.
[Kumar 2010] Kumar, M.; Vijayakrishnan, R.; Subba Rao, G. In silico structure-based design of a novel class of potent and selective small peptide inhibitor of Mycobacterium tuberculosis dihydrofolate reductase, a potential target for anti-TB drug discovery (2010), Mol. Divers., 14, 5955-60.
[Schormann 2010] Schormann, N.; Velu, S.E.; Murugesan, S.; Senkovich, O.; Walker, K.; Chenna, B.C.; Shinkre, B.; Desai, A.; Chattopadhyay, D. Synthesis and characterization of potent inhibitors of Trypanosoma cruzi dihydrofolate reductase (2010), Bioorg. Med. Chem., 18, 4056-4066.
[Gangjee 2010] Gangjee, A.; Jain, H.D.; Phan, J.; Guo, X.; Queener, S.F.; Kisliuk, R.L. 2,4-Diamino-5-methyl-6-substituted arylthio-furo[2,3-d]pyrimidines as novel classical and nonclassical antifolates as potential dual thymidylate synthase and dihydrofolate reductase inhibitors (2010), Bioorg. Med. Chem., 18, 953-961.
[Ojha 2011] Ojha, H.; Gahlot, P.; Tiwari, A.K.; Pathak, M.; Kakkar, R. Quantitative Structure Activity Relationship Study of 2,4,6-Trisubstituted-s-triazine Derivatives as Antimalarial Inhibitors of Plasmodium Falciparum Dihydrofolate Reductase (2011), Chem. Biol. Drug Des., 77, 57-62.
[Cody 2015] Cody, V.; Pace, J.; Namjoshi, O.; Gangjee, A. Structure-activity correlations for three pyrido[2,3-d]pyrimidine antifolates binding to human and Pneumocystis carinii dihydrofolate reductase (2015), Acta Crystallogr. Sect. F, 71, 799-803 .
[Serrao 2017] Serrao, V.; Romanello, L.; Cassago, A.; de Souza, J.; Cheleski, J.; DeMarco, R.; Brandao-Neto, J.; Pereira, H. Structure and kinetics assays of recombinant Schistosoma mansoni dihydrofolate reductase (2017), Acta Trop., 170, 190-196 .
[Cody 2013] Cody, V.; Pace, J.; Queener, S.; Adair, O.; Gangjee, A. Kinetic and structural analysis for potent antifolate inhibition of Pneumocystis jirovecii, Pneumocystis carinii, and human dihydrofolate reductases and their active-site variants (2013), Antimicrob. Agents Chemother., 57, 2669-2677 .
[Sharma 2013] Sharma, H.; Landau, M.; Vargo, M.; Spasov, K.; Anderson, K. First three-dimensional structure of Toxoplasma gondii thymidylate synthase-dihydrofolate reductase Insights for catalysis, interdomain interactions, and substrate channeling (2013), Biochemistry, 52, 7305-7317 .
[Osorio 2013] Osorio, E.; Aguilera, C.; Naranjo, N.; Mari­n, M.; Muskus, C. Biochemical characterization of the bifunctional enzyme dihydrofolate reductase-thymidylate synthase from Leishmania (Viannia) and its evaluation as a drug target (2013), Biomedica, 33, 393-401 .
[Kumar 2014] Kumar, V.P.; Cisneros, J.A.; Frey, K.M.; Castellanos-Gonzalez, A.; Wang, Y.; Gangjee, A.; White, A.C.; Jorgensen, W.L.; Anderson, K.S. Structural studies provide clues for analog design of specific inhibitors of Cryptosporidium hominis thymidylate synthase-dihydrofolate reductase (2014), Bioorg. Med. Chem. Lett., 24, 4158-4161 .
[Srinivasan 2015b] Srinivasan, B.; Skolnick, J. Insights into the slow-onset tight-binding inhibition of Escherichia coli dihydrofolate reductase detailed mechanistic characterization of pyrrolo [3,2-f] quinazoline-1,3-diamine and its derivatives as novel tight-binding inhibitors (2015), FEBS J., 282, 1922-1938 .
[Garro Martinez 2017] Garro Martinez, J.; Andrada, M.; Vega-Hissi, E.; Garibotto, F.; Nogueras, M.; Rodri­guez, R.; Cobo, J.; Enriz, R.; Estrada, M. Dihydrofolate reductase inhibitors a quantitative structure-activity relationship study using 2D-QSAR and 3D-QSAR methods (2017), Med. Chem. Res., 26, 247-261 .
[Gibson 2016] Gibson, M.W.; Dewar, S.; Ong, H.B.; Sienkiewicz, N.; Fairlamb, A.H. Trypanosoma brucei DHFR-TS revisited characterisation of a bifunctional and highly unstable recombinant dihydrofolate reductase-thymidylate synthase (2016), PLoS Negl. Trop. Dis., 10, e0004714 .
[Perez-Abraham 2016] Perez-Abraham, R.; Sanchez, K.; Alfonso, M.; Gubler, U.; Siekierka, J.; Goodey, N. Expression, purification and enzymatic characterization of Brugia malayi dihydrofolate reductase (2016), Protein Expr. Purif., 128, 81-85 .
[Dams 2000] Dams, T.; Auerbach, G.; Bader, G.; Jacob, U.; Ploom, T.; Huber, R.; Jaenicke, R. The crystal structure of dihydrofolate reductase from Thermotoga maritima Molecular features of thermostability (2000), J. Mol. Biol., 297, 659-672 .
[Uddin 2020] Uddin, N.; Ahmed, S.; Khan, A.M.; Mazharol Hoque, M.; Halim, M.A. Halogenated derivatives of methotrexate as human dihydrofolate reductase inhibitors in cancer chemotherapy (2020), J. Biomol. Struct. Dyn., 38, 901-917 .
[Tassone 2021] Tassone, G.; Landi, G.; Linciano, P.; Francesconi, V.; Tonelli, M.; Tagliazucchi, L.; Costi, M.P.; Mangani, S.; Pozzi, C. Evidence of pyrimethamine and cycloguanil analogues as dual inhibitors of Trypanosoma brucei pteridine reductase and dihydrofolate reductase (2021), Pharmaceuticals, 14, 636 .
[Tobias 2018] Tobias, A.M.; Toska, D.; Lange, K.; Eck, T.; Bhat, R.; Janson, C.A.; Rotella, D.P.; Gubler, U.; Goodey, N.M. Expression, purification, and inhibition profile of dihydrofolate reductase from the filarial nematode Wuchereria bancrofti (2018), PLoS ONE, 13, e0197173 .